Type: protein
Organism: Homo sapiens

Targets:
- [this protein] up-regulates the activity of ARIH1 by binding. PMID 24076655
- [this protein] is a component of Cullin4-RBX1-DDB1 (complex). PMID 22649780
- [this protein] is a component of DCX DET1-COP1 (complex). PMID 17452440

Regulator: CUL4A
Identifier: Q13619
Protein name: Cullin-4A